References for The α-Hemolysin Channel-forming Toxin (αHL) Family (TC 1.C.3)
============================================================

Abouelkhair, M.A., D.A. Bemis, R.J. Giannone, L.A. Frank, and S.A. Kania. (2018). Characterization of a leukocidin identified in Staphylococcus pseudintermedius. PLoS One 13: e0204450.
Aksimentiev, A. and K. Schulten. (2005). Imaging α-hemolysin with molecular dynamics: ionic conductance, osmotic permeability, and the electrostatic potential map. Biophys. J. 88: 3745-3761.
Asandei, A., I. Schiopu, M. Chinappi, C.H. Seo, Y. Park, and T. Luchian. (2016). Electroosmotic Trap Against the Electrophoretic Force Near a Protein Nanopore Reveals Peptide Dynamics During Capture and Translocation. ACS Appl Mater Interfaces 8: 13166-13179.
Baaske, R., M. Richter, N. Möller, S. Ziesemer, I. Eiffler, C. Müller, and J.P. Hildebrandt. (2016). ATP Release from Human Airway Epithelial Cells Exposed to Staphylococcus aureus Alpha-Toxin. Toxins (Basel) 8:.
Caiazza, N.C. and G.A. O'Toole. (2003). Alpha-toxin is required for biofilm formation by Staphylococcus aureus. J. Bacteriol. 185: 3214-3217.
Comai, M., M. Dalla Serra, M. Coraiola, S. Werner, D.A. Colin, H. Monteil, G. Prévost, and G. Menestrina. (2002). Protein engineering modulates the transport properties and ion selectivity of the pores formed by staphylococcal γ-haemolysins in lipid membranes. Mol. Microbiol. 44: 1251-1267.
Cooney, J., Z. Kienle, T.J. Foster, and P.W. O’Toole. (1993). The gamma-hemolysin locus of Staphylococcus aureus comprises three linked genes, two of which are identical to the genes for the F and S components of leukocidin. Infect. Immun. 61: 768-771.
Cracknell JA., Japrung D. and Bayley H. (2013). Translocating kilobase RNA through the Staphylococcal alpha-hemolysin nanopore. Nano Lett. 13(6):2500-5.
Dong, J., J. Qiu, Y. Zhang, C. Lu, X. Dai, J. Wang, H. Li, X. Wang, W. Tan, M. Luo, X. Niu, and X. Deng. (2013). Oroxylin A inhibits hemolysis via hindering the self-assembly of α-hemolysin heptameric transmembrane pore. PLoS Comput Biol 9: e1002869.
Dziubak, D. and S. Sęk. (2023). Sparsely tethered bilayer lipid membranes formed by self-assembly of bicelles: Spectroelectrochemical characterization and incorporation of transmembrane protein. Bioelectrochemistry 153: 108482. [Epub: Ahead of Print]
Frey, J., A. Johansson, S. Bürki, E.M. Vilei, and K. Redhead. (2012). Cytotoxin CctA, a major virulence factor of Clostridium chauvoei conferring protective immunity against myonecrosis. Vaccine 30: 5500-5505.
Furini, S., C. Domene, M. Rossi, M. Tartagni, and S. Cavalcanti. (2008). Model-based prediction of the α-hemolysin structure in the hexameric state. Biophys. J. 95: 2265-2274.
Ghanem, N., N. Kanagami, T. Matsui, K. Takeda, J. Kaneko, Y. Shiraishi, C.A. Choe, T. Uchikubo-Kamo, M. Shirouzu, T. Hashimoto, T. Ogawa, T. Matsuura, H. Po-Ssu, T. Yokoyama, and Y. Tanaka. (2022). Chimeric mutants of staphylococcal hemolysin, which act as both one-component and two-component hemolysin, created by grafting the stem domain. FEBS J. [Epub: Ahead of Print]
Gomez, K., U. Santiago, T.S. Nelson, H.N. Allen, A. Calderon-Rivera, S. Hestehave, E.J. Rodríguez Palma, Y. Zhou, P. Duran, S. Loya-Lopez, E. Zhu, U. Kumar, R. Shields, E. Koseli, B. McKiver, D. Giuvelis, W. Zuo, K.E. Inyang, A. Dorame, A. Chefdeville, D. Ran, S. Perez-Miller, Y. Lu, X. Liu, Handoko, P.S. Arora, M. Patek, A. Moutal, M. Khanna, H. Hu, G. Laumet, T. King, J. Wang, M.I. Damaj, O.A. Korczeniewska, C.J. Camacho, and R. Khanna. (2023). A peptidomimetic modulator of the Ca2.2 N-type calcium channel for chronic pain. Proc. Natl. Acad. Sci. USA 120: e2305215120.
Gu, L.Q., S. Cheley, and H. Bayley. (2003). Electroosmotic enhancement of the binding of a neutral molecule to a transmembrane pore. Proc. Natl. Acad. Sci. USA 100: 15498-15503.
Gurnev, P.A. and E.M. Nestorovich. (2014). Channel-forming bacterial toxins in biosensing and macromolecule delivery. Toxins (Basel) 6: 2483-2540.
Hammerstein, A.F., L. Jayasinghe, and H. Bayley. (2011). Subunit dimers of α-hemolysin expand the engineering toolbox for protein nanopores. J. Biol. Chem. 286: 14324-14334.
Hardy, S.P., T. Lund, and P.E. Granum. (2001). CytK toxin of Bacillus cereus forms pores in planar lipid bilayers and is cytotoxic to intestinal epithelia. FEMS Microbiol. Letts. 197: 47-51.
Jayasinghe, L. and H. Bayley. (2005). The leukocidin pore: evidence for an octamer with four LukF subunits and four LukS subunits alternating around a central axis. Protein. Sci. 14: 2550-2561.
Jayasinghe, L., G. Miles, and H. Bayley. (2006). Role of the amino latch of staphylococcal α-hemolysin in pore formation: a co-operative interaction between the N terminus and position 217. J. Biol. Chem. 281: 2195-2204.
Keyburn, A.L., J.D. Boyce, P. Vaz, T.L. Bannam, M.E. Ford, D. Parker, A. Di Rubbo, J.I. Rood, and R.J. Moore. (2008). NetB, a new toxin that is associated with avian necrotic enteritis caused by Clostridium perfringens. PLoS Pathog 4: e26.
Koop, G., M. Vrieling, D.M. Storisteanu, L.S. Lok, T. Monie, G. van Wigcheren, C. Raisen, X. Ba, N. Gleadall, N. Hadjirin, A.J. Timmerman, J.A. Wagenaar, H.M. Klunder, J.R. Fitzgerald, R. Zadoks, G.K. Paterson, C. Torres, A.S. Waller, A. Loeffler, I. Loncaric, A.E. Hoet, K. Bergström, L. De Martino, C. Pomba, H. de Lencastre, K. Ben Slama, H. Gharsa, E.J. Richardson, E.R. Chilvers, C. de Haas, K. van Kessel, J.A. van Strijp, E.M. Harrison, and M.A. Holmes. (2017). Identification of LukPQ, a novel, equid-adapted leukocidin of Staphylococcus aureus. Sci Rep 7: 40660.
Lund, T., M.L. De Buyser, and P.E. Granum. (2000). A new cytotoxin from Bacillus cereus that may cause necrotic enteritis. Mol. Microbiol. 38: 254-261.
Mehdizadeh Gohari, I., E.K. Brefo-Mensah, M. Palmer, P. Boerlin, and J.F. Prescott. (2018). Sialic acid facilitates binding and cytotoxic activity of the pore-forming Clostridium perfringens NetF toxin to host cells. PLoS One 13: e0206815.
Menestrina, G., M. Dalla Serra, and G. Prévost. (2001). Mode of action of beta-barrel pore-forming toxins of the staphylococcal alpha-hemolysin family. Toxicon 39: 1661-1672.
Mohapatra, D.D., S. Pattnaik, and S. Panda. (2021). In Vitro Detected hly II Cytotoxin in a Strain of Staphylococcus aureus (BM S-2) and Plant-Derived Aromatic Components: a Molecular Docking Study. Appl Biochem Biotechnol. [Epub: Ahead of Print]
Möller, N., S. Ziesemer, C. Hentschker, U. Völker, and J.P. Hildebrandt. (2021). Major Determinants of Airway Epithelial Cell Sensitivity to Alpha-Toxin: Disposal of Toxin Heptamers by Extracellular Vesicle Formation and Lysosomal Degradation. Toxins (Basel) 13:.
Mondal, A.K. and K. Chattopadhyay. (2019). Taking Toll on Membranes: Curious Cases of Bacterial β-Barrel Pore-Forming Toxins. Biochemistry. [Epub: Ahead of Print]
Montoya, M. and E. Gouaux. (2003). β-Barrel membrane protein folding and structure viewed through the lens of α-hemolysin. Biochim. Biophys. Acta 1609: 19-27.
Movileanu, L., J.P. Schmittschmitt, J.M. Scholtz, and H. Bayley. (2005). Interactions of peptides with a protein pore. Biophys. J. 89: 1030-1045.
Paternoster, C., T. Tarenzi, R. Potestio, and G. Lattanzi. (2023). Gamma-Hemolysin Components: Computational Strategies for LukF-Hlg2 Dimer Reconstruction on a Model Membrane. Int J Mol Sci 24:.
Prévost, G., L. Mourey, D.A. Colin, and G. Menestrina. (2001). Staphylococcal pore-forming toxins. Curr. Top. Microbiol. Immunol. 257: 53-83.
Qing, Y., S.A. Ionescu, G.S. Pulcu, and H. Bayley. (2018). Directional control of a processive molecular hopper. Science 361: 908-912.
Ray, A., L.N. Kinch, M. de Souza Santos, N.V. Grishin, K. Orth, and D. Salomon. (2016). Proteomics Analysis Reveals Previously Uncharacterized Virulence Factors in Vibrio proteolyticus. MBio 7:.
Reyes-Robles, T. and V.J. Torres. (2016). Staphylococcus aureus Pore-Forming Toxins. Curr Top Microbiol Immunol. [Epub: Ahead of Print]
Reyes-Robles, T., A. Lubkin, F. Alonzo, 3rd, D.B. Lacy, and V.J. Torres. (2016). Exploiting dominant-negative toxins to combat Staphylococcus aureus pathogenesis. EMBO Rep 17: 428-440.
Roblin, P., V. Guillet, O. Joubert, D. Keller, M. Erard, L. Maveyraud, G. Prévost, and L. Mourey. (2008). A covalent S-F heterodimer of leucotoxin reveals molecular plasticity of β-barrel pore-forming toxins. Proteins 71: 485-496.
Saier, M.H., Jr., B.H. Eng, S. Fard, J. Garg, D.A. Haggerty, W.J. Hutchinson, D.L. Jack, E.C. Lai, H.J. Liu, D.P. Nusinew, A.M. Omar, S.S. Pao, I.T. Paulsen, J.A. Quan, M. Sliwinski, T.-T. Tseng, S. Wachi, and G.B. Young. (1999). Phylogenetic characterization of novel transport protein families revealed by genome analyses. Biochim. Biophys. Acta 1422: 1-56.
Shah, J., F. Rouaud, D. Guerrera, E. Vasileva, L.M. Popov, W.L. Kelley, E. Rubinstein, J.E. Carette, M.R. Amieva, and S. Citi. (2018). A Dock-and-Lock Mechanism Clusters ADAM10 at Cell-Cell Junctions to Promote α-Toxin Cytotoxicity. Cell Rep 25: 2132-2147.e7.
Silva, M.P., C.G. Rodrigues, D.C. Machado, and R.A. Nogueira. (2023). Long-term memory in Staphylococcus aureus α-hemolysin ion channel kinetics. Eur Biophys. J. [Epub: Ahead of Print]
Song, L., M.R. Hobaugh, C. Shustak, S. Cheley, H. Bayley, and J.E. Gouaux. (1996). Structure of staphylococcal α-hemolysin, a heptameric transmembrane pore. Science 274: 1859-1866.
Steinporsdottir, V., V. Frithriksdottir, E. Gunnarsson, and O.S. Andresson. (1995). Expression and purification of Clostridium perfringens beta-toxin glutathione S-transferase fusion protein. FEMS Microbiol. Lett. 130: 273-278.
Sugawara T., Yamashita D., Kato K., Peng Z., Ueda J., Kaneko J., Kamio Y., Tanaka Y. and Yao M. (2015). Structural basis for pore-forming mechanism of staphylococcal alpha-hemolysin. Toxicon. 108:226-31.
Sugawara-Tomita, N., T. Tomita, and Y. Kamio. (2002). Stochastic assembly of two-component staphylococcal γ-hemolysin into heteroheptameric transmembrane pores with alternate subunit arrangements in ratios of 3:4 and 4:3. J. Bacteriol. 184: 4747-4756.
Supersac, G., G. Prévost, and Y. Piemont. (1993). Sequencing of leucocidin R from Staphylococcus aureus p83 suggests that Staphylococcal leucocidins and gamma-hemolysin are members of a single, two-component family of toxins. Infect. Immun. 61: 580-587.
Tilley, S.J. and H.R. Saibil. (2006). The mechanism of pore formation by bacterial toxins. Curr. Opin. Struct. Biol. 16: 230-236.
Tomita, N., K. Abe, Y. Kamio, and M. Ohta. (2011). Cluster-forming property correlated with hemolytic activity by staphylococcal γ-hemolysin transmembrane pores. FEBS Lett. 585: 3452-3456.
Vécsey-Semjén, B., Y.K. Kwak, M. Högbom, and R. Möllby. (2010). Channel-forming abilities of spontaneously occurring α-toxin fragments from Staphylococcus aureus. J. Membr. Biol. 234: 171-181.
Wolfe, A.J., M.M. Mohammad, S. Cheley, H. Bayley, and L. Movileanu. (2007). Catalyzing the translocation of polypeptides through attractive interactions. J. Am. Chem. Soc. 129: 14034-14041.
Yamashita, D., T. Sugawara, M. Takeshita, J. Kaneko, Y. Kamio, I. Tanaka, Y. Tanaka, and M. Yao. (2014). Molecular basis of transmembrane β-barrel formation of staphylococcal pore-forming toxins. Nat Commun 5: 4897.
Yamashita, K., Y. Kawai, Y. Tanaka, N. Hirano, J. Kaneko, N. Tomita, M. Ohta, Y. Kamio, M. Yao, and I. Tanaka. (2011). Crystal structure of the octameric pore of staphylococcal γ-hemolysin reveals the β-barrel pore formation mechanism by two components. Proc. Natl. Acad. Sci. USA 108: 17314-17319.
Yannakopoulou, K., L. Jicsinszky, C. Aggelidou, N. Mourtzis, T.M. Robinson, A. Yohannes, E.M. Nestorovich, S.M. Bezrukov, and V.A. Karginov. (2011). Symmetry requirements for effective blocking of pore-forming toxins: comparative study with α-, β-, and γ-cyclodextrin derivatives. Antimicrob. Agents Chemother. 55: 3594-3597.
Zhao, H., F. Hu, S. Jin, X. Xu, Y. Zou, B. Ding, C. He, F. Gong, and Q. Liu. (2016). Typing of Panton-Valentine Leukocidin-Encoding Phages and lukSF-PV Gene Sequence Variation in Staphylococcus aureus from China. Front Microbiol 7: 1200.
Zhou, Y., N. Shaw, Y. Li, Y. Zhao, R. Zhang, and Z.J. Liu. (2010). Structure-function analysis of human l-prostaglandin D synthase bound with fatty acid molecules. FASEB J. 24: 4668-4677.
Ziesemer, S., N. Möller, A. Nitsch, C. Müller, A.G. Beule, and J.P. Hildebrandt. (2019). Sphingomyelin Depletion from Plasma Membranes of Human Airway Epithelial Cells Completely Abrogates the Deleterious Actions of S. aureus Alpha-Toxin. Toxins (Basel) 11:.